Organism: Homo sapiens

Steps, following the curated links (steps without a link are placed after those that make their inputs):

Step 1. Recruitment of PI3K to plasma membrane
Inputs: PI3K [cytosol] + p-Y63,Y79,Y110-TRAT1 [plasma membrane]
Outputs: PI3K bound to TRAT [plasma membrane]
In response to the TCR stimulation, phsophoinositides are phosphorylated on the 3-position of the inositol ring by PI3K to generate lipid second messengers that serve as membrane docking sites for a variety of downstream effector proteins such as PDK1 and PKB. PI3K is a heterodimer comprising a regulatory subunit p85 and a catalytic subunit p110 which associate constitutively and are activated upon interaction with tyrosine-phosphorylated proteins at the plasma membrane. The p85 subunit contains two SH2 domains and an SH3 domain. p85 subunit is involved in interaction with two phsophotyrosine residues of the adaptor protein TRIM with its two SH2 domains. This interaction is important in recruiting the p110 subunit to the plasma membrane and activate the p110 kinase activity, which is normally inhibited in the p85-p110 complex.
Where:
  PI3K = complex of PI3K-catalytic subunit, PI3K-regulatory subunit
  PI3K-catalytic subunit = any of PIK3CA, PIK3CB
  PI3K-regulatory subunit = any of PIK3R1, PIK3R2
  p-Y63,Y79,Y110-TRAT1: with O4'-phospho-L-tyrosine at 63, O4'-phospho-L-tyrosine at 79, O4'-phospho-L-tyrosine at 110
  PI3K bound to TRAT = complex of PI3K, p-Y63,Y79,Y110-TRAT1
References, PMID: 12660731, 16612002, 9687533
Follows, from another pathway: PLC-gamma1 hydrolyses PIP2
Next: step 2
Leads on, in another pathway, to: PI3K phosphorylates PIP2 to PIP3

Step 2. PI3K bound to TRAT1 phosphorylates PIP2 to PIP3
Inputs: PIP2 [plasma membrane] + ATP [cytosol]
Outputs: PIP3 [plasma membrane] + ADP [cytosol]
Enzyme or catalyst: PI3K bound to TRAT [plasma membrane], 1-phosphatidylinositol-4,5-bisphosphate 3-kinase activity (active unit: PIK3CA) (EC 2.7.1.153)
PI3K enzyme bound to adaptor protein TRIM, uses phosphatidylinositol 4,5-bisphosphate (PIP2) as its substrate and phosphorylates it to generate phosphatidylinositol 3,4,5-trisphosphate (PIP3). This PIP3 acts as a membrane anchor for the downstream proteins like PDK1 and PKB.
Where:
  PIP2 = 1-phosphatidyl-1D-myo-inositol 4,5-bisphosphate(5-)
  PIP3 = 1-phosphatidyl-1D-myo-inositol 3,4,5-trisphosphate(7-)
References, PMID: 12660731
Next: step 3, step 4
Leads on, in another pathway, to: PIP3 recruits AKT to the membrane; PIP3 recruits PDPK1 to the membrane; PIP3 recruits PDK1 and AKT to the membrane

Step 3. Hydrolysis of PIP3 to PI(3,4)P2
Inputs: PIP3 [plasma membrane] + H2O [cytosol]
Outputs: PI(3,4)P2 [plasma membrane] + Pi [cytosol]
Enzyme or catalyst: INPP5D [cytosol], phosphatidylinositol-3,4,5-trisphosphate 3-phosphatase activity (EC 3.1.3.67)
After the generation of PIP3 by PI3K, a part of it is further dephosphorylated to generate other forms of PI which are also involved in signaling. Two major routes for the degradation of PIP3 exists: dephosphorylation by the haematopoietic-specific SH2 domain-containing inositol 5' phosphatase SHIP-1 and dephosphorylation by the 3' phosphoinositide phosphatase PTEN.
SHIP-1 appears to set an activation threshold on T cell signaling. SHIP-1 phosphatase activity removes the 5' phosphate of PIP3 and generate phosphatidylinositol 3,4-bisphosphate. PI(3,4)P2 along with PIP3 preferentially binds to the PH domains of PKB and PDK1.
Where:
  PI(3,4)P2 = 1-phosphatidyl-1D-myo-inositol 3,4-bisphosphate
References, PMID: 10716940, 11884229
Next: step 4

Step 4. Translocation of PDK1 to Plasma membrane
Inputs: PDPK1 [cytosol] + PIP3, PI(3,4)P2 [plasma membrane]
Outputs: PDK1:PIP2,PIP3 [plasma membrane]
PI3K activation results in recruitment of the serine/threonine kinase PDK1, (3-phosphoinositide-dependent kinase 1) to the plasma membrane where PDK1 subsequently phosphorylates and activates AKT. PDK1 with its PH domain binds to either PIP3 or PIP2 and is translocated to the plasma membrane. PDK1 seems to exist in an active, phosphorylated configuration under basal conditions (Vanhaesebroeck & Alessi 2000).
Where:
  PIP3, PI(3,4)P2 = any of PIP3, PI(3,4)P2
  PDK1:PIP2,PIP3 = complex of PIP3, PI(3,4)P2, PDPK1
References, PMID: 10698680
Follows, from another pathway: CD28 bound PI3K phosphorylates PIP2 to PIP3; Phosphorylation of PIP2 to PIP3 by PI3K
Next: step 5

Step 5. Translocation of PKC theta to plasma membrane
Inputs: PKC-theta (closed) (PRKCQ) [cytosol] + DAGs [plasma membrane]
Outputs: PKC-theta (open): DAG [plasma membrane]
DAG along with intracellular calcium signals cooperatively to activate PKCs, which then trigger other pathways such as the NF-kB pathway, ultimately leading to mast cell (MC) degranulation and cytokine production (Wu 2011). PKC theta is a member of the Ca++ independent and DAG dependent, novel PKC subfamily expressed mainly in T cells. It contains, N-term C2 like domain, a pseudosubstrate (PS), DAG binding (C1) domain and a C-term kinase domain. The PS sequence resembles an ideal substrate with the exception that it contains an alanine residue instead of a substrate serine residue, is bound to the kinase domain in the resting state. As a result, PKC theta is maintained in a closed inactive state, which is inaccessible to cellular substrates.
MCs express several Protein kinase C (PKC) isozymes and these kinases are involved in both the activation and termination of the degranulation process. PKC-delta is a negative regulator of FCERI mediated mast cell degranulation, whereas PKC-theta facilitates in degranulation (Leitges et al. 2002, Liu et al. 2001). In response to FCERI activation PKC-theta translocates to membrane by binding to DAG with its C1 domain. PKC-theta exists in two conformations closed/inactive and open/active state. In resting state, PKC-theta is autoinhibited where the pseudosubstrate sequence in the N-terminal regulatory region of PKC-theta forms intramolecular interaction with the substrate-binding region in the catalytic domain. This prevents the catalytic domain gaining access to substrates. The allosteric change of PKC-theta from closed to open state involves two important mechanisms: DAG binding to the C1 domains and autophosphorylation of T538 on the activation loop. Interaction with DAG induces conformational change resulting in the exposure of the activation loop of PKC-theta (Wang et al. 2012, Melowic et al. 2007).
Where:
  DAGs = diglyceride
  PKC-theta (open): DAG = complex of DAGs, PRKCQ
References, PMID: 12473184, 16978534, 11358993, 17548359
Follows, from another pathway: Hydrolysis of PIP2 by PLCG
Next: step 6
Leads on, in another pathway, to: Phosphorylation of PKC-theta

Step 6. Change of PKC theta conformation
Inputs: PKC-theta (open): DAG [plasma membrane] + ATP [cytosol]
Outputs: ADP [cytosol] + p-Y90-PKC-theta:DAG [plasma membrane]
Enzyme or catalyst: Antigen-bearing MHC Class II :TCR complex:CD4: Lck phosphorylated at Tyr394 [plasma membrane], protein tyrosine kinase activity (EC 2.7.10.2)
PKC theta localizes at the interface between T cells and antigen presenting cells. Upon the T cell activation and release of the second messengers Ca++ and DAG by PLC-gamma1, DAG binds to the C1 domain of the PKC theta thereby enhances the attachment to the plasma membrane. Upon membrane translocation, PKC theta is phosphorylated at tyrosine 90 in the C2 like domain. This phosphorylation is mediated by the tyrosine kinase Lck. These association and, most likely, other regulatory interactions, lead to a change in PKC theta conformation into an open, active state whereby it can now access its substrates and phosphorylate them.
Where:
  p-Y90-PKC-theta:DAG = complex of p-Y90-PRKCQ, DAGs
  p-Y90-PRKCQ: with O4'-phospho-L-tyrosine at 90
  Antigen-bearing MHC Class II :TCR complex:CD4: Lck phosphorylated at Tyr394 = complex of T-cell receptor complex, CD4, p-Y394-LCK, MHC Class II bearing antigen peptide
  T-cell receptor complex = complex of T-cell receptor, 2 CD247-1, CD3 epsilon delta, CD3 epsilon gamma
  T-cell receptor = complex of TCR chain beta, TCR chain alpha
  TCR chain beta = any of TRBC1, TCRB (TRBV7-9), TRBV12-3
  TCR chain alpha = any of TRAC, TCRA (TRAV29DV5), T-cell receptor alpha chain V region PY14 precursor (TRAV8-4), TRAV19
  CD3 epsilon delta = complex of CD3D, CD3E
  CD3 epsilon gamma = complex of CD3G, CD3E
  p-Y394-LCK: with O4'-phospho-L-tyrosine at 394
  MHC Class II bearing antigen peptide = complex of MHC class II alpha/beta dimer, MHC class II epitopes
  MHC class II alpha/beta dimer = complex of HLA II beta chain, HLA II alpha chain
  HLA II beta chain = any of HLA-DPB1, HLA-DQB (HLA-DQB1), HLA-DQB2, HLA-DRB4, HLA-DRB5, HLA class II histocompatibility antigen, DRB1-15 beta chain (HLA-DRB1), HLA-DRB3
  HLA II alpha chain = any of HLA-DPA1, HLA-DQA2, HLA-DQA1, HLA-DRA
References, PMID: 12473184, 16978534
Next: step 7

Step 7. Phosphorylation of PKC theta
Inputs: 3 ATP [cytosol] + p-Y90-PKC-theta:DAG [plasma membrane]
Outputs: 3 ADP [cytosol] + Active PKC theta bound to DAG [plasma membrane]
Enzyme or catalyst: PDK1:PIP2,PIP3 [plasma membrane], protein serine/threonine kinase activity (EC 2.7.11.-)
Raft localized PKC theta is further phosphorylated and activated by PDK1. The threonine residue (T538) in the kinase domain is the potential target of PDK1. Phosphorylation of this site is critical for the PKC theta kinase activity, and its ability to activate NF-kB pathway. PKC theta is later trans-autophopshorylated on putative phosphorylation sites (S676, S695) for the fine-tuning of its kinase activity.
Where:
  Active PKC theta bound to DAG = complex of DAGs, p-Y90,T538,S676,S695-PRKCQ
  p-Y90,T538,S676,S695-PRKCQ: with O4'-phospho-L-tyrosine at 90, O-phospho-L-threonine at 538, O-phospho-L-serine at 676, O-phospho-L-serine at 695
References, PMID: 12473184, 16978534
Next: step 8

Step 8. Translocation of CARMA1 to Plasma membrane
Inputs: CARD11 [cytosol] + PDK1:PIP2,PIP3 [plasma membrane]
Outputs: CARMA1 bound to PDK1 [plasma membrane]
CARMA1 and Bcl10 are the possible link between PKC theta and IKK activation. PDK1 is also required for PKC theta mediated activation of IKK. CARMA1 has a N-terminal CARD motif, a coiled coiled region, a linker region, and a MAGUK-typical PDZ, SH3 and a GUK domains. The linker region is proposed to contain a hinge region and a CARD binding domain. CARMA1 exists in an inactive conformation in which the linker region binds to and blocks the accessibility of the CARD motif. CARMA1 is recruited to the plasma membrane by binding to the 'PxxP' motif of membrane bound PDK1 with its SH3 domain.
Where:
  CARMA1 bound to PDK1 = complex of CARD11, PDK1:PIP2,PIP3
References, PMID: 17468049, 15541657, 15122200
Next: step 9

Step 9. Phosphorylation of CARMA1
Inputs: CARMA1 bound to PDK1 [plasma membrane] + ATP [cytosol]
Outputs: ADP [cytosol] + Activated CARMA1 [plasma membrane]
Enzyme or catalyst: Active PKC theta bound to DAG [plasma membrane], protein serine/threonine kinase activity (EC 2.7.11.-)
Antigen receptor triggered PKC theta dependent linker phosphorylation of S559 residue is required to release this inhibition and expose the CARD motif for downstream Bcl10 recruitment (Sommer et al. 2005). PDK1 and maybe other unknown adapter proteins bring PKC theta and CARMA1 into close proximity, facilitating PKC theta mediated CARMA1 phosphorylation and consequent activation.
Where:
  Activated CARMA1 = complex of PDK1:PIP2,PIP3, p-S552-CARD11
  p-S552-CARD11: with O-phospho-L-serine at 559
References, PMID: 17468049, 16356855, 16356853
Next: step 10

Step 10. Oligomerization of CARMA1
Inputs: Activated CARMA1 [plasma membrane] + 2 p-S552-CARD11 [cytosol]
Outputs: CARMA1 trimer [plasma membrane]
After the phosphorylation and activation CARMA1 undergoes oligomerization, likely through its CC domain. CARMA1 is thought to oligomerize first as a trimer which triggers downstream oligomerization cascade that is ultimately necessary for the subsequent activation of the IKK complex.
Where:
  CARMA1 trimer = complex of PDK1:PIP2,PIP3, 3 p-S552-CARD11
References, PMID: 15541657
Next: step 11

Step 11. Interaction of Bcl10 to CARMA1
Inputs: Bcl10 [cytosol] + CARMA1 trimer [plasma membrane]
Outputs: Bcl10 bound to CARMA1 [plasma membrane]
Bcl10 is recruited to activated, oligomeric CARMA1 through a CARD-CARD interaction. Bcl10 is characterized by an N-terminal CARD motif and a C-terminal extension of ~130 amino acids rich in serine and threonine residues that serve as targets for multiple phosphorylation events.
Where:
  Bcl10 bound to CARMA1 = complex of Bcl10, CARMA1 trimer
References, PMID: 17468049, 15122200
Next: step 12

Step 12. Phosphorylation of Bcl10
Inputs: Bcl10 bound to CARMA1 [plasma membrane] + ATP [cytosol]
Outputs: ADP [cytosol] + Phosphorylated Bcl10 bound to CARMA1 and RIP2 [plasma membrane]
Enzyme or catalyst: RIPK2 [cytosol], protein serine/threonine kinase activity (EC 2.7.11.-)
Upon interaction with CARMA1, Bcl10 undergoes phosphorylation and oligomerization. The oligomerized Bcl10 acts as a adaptor for the incoming MALT1 and TRAF6. Phosphorylation events of Bcl10 can both positively and negatively regulate the NF-kB pathway. Phosphorylation of Bcl10 that depends on the Ser/Thr kinase RIP2 and correlated with the physical association of Bcl10 with RIP2 has a activation effect on the NF-kB pathway. The target sites of RIP2-mediated phosphorylation has not yet been identified.
Where:
  Phosphorylated Bcl10 bound to CARMA1 and RIP2 = complex of p-BCL10, CARMA1 trimer
  p-BCL10: with phosphorylated residue
References, PMID: 17468049
Next: step 13

Step 13. Oligomerization of Bcl10
Inputs: Phosphorylated Bcl10 bound to CARMA1 and RIP2 [plasma membrane] + 2 p-BCL10 [cytosol]
Outputs: Bcl10 trimer bound to CARMA1 trimer [plasma membrane]
Association with RIP2 and its phosphorylation allows subsequent trimerization of Bcl10.
Where:
  Bcl10 trimer bound to CARMA1 trimer = complex of 3 p-BCL10, CARMA1 trimer
References, PMID: 15122200
Next: step 14

Step 14. Interaction and oligomerization of MALT1 to Bcl10
Inputs: Bcl10 trimer bound to CARMA1 trimer [plasma membrane] + MALT1 trimer [cytosol]
Outputs: MALT1 trimer bound to Bcl10 and CARMA1 trimer [plasma membrane]
Oligomerized Bcl10 facilitates the association with MALT1 to form the CBM signalosome. MALT1 possesses one death domain (DD) and 2 immunoglobulin-like domains (Ig-like) in its N-terminal region and a caspase like domain (CLD) in its C-terminal region. The region between amino acids 107 and 119 of Bcl10 bind to the two Ig-like domains of MALT1. After binding to CARMA1 and Bcl10 complex, MALT1 also undergoes oligomerization. Only the oligomerized forms of Bcl10 and MALT1 are capable of activating IKK.
Where:
  MALT1 trimer = complex of 3 MALT1
  MALT1 trimer bound to Bcl10 and CARMA1 trimer = complex of Bcl10 trimer bound to CARMA1 trimer, MALT1 trimer
References, PMID: 15125833
Next: step 15

Step 15. Translocation of TRAF6 to CBM complex
Inputs: MALT1 trimer bound to Bcl10 and CARMA1 trimer [plasma membrane] + 3 TRAF6 [cytosol]
Outputs: TRAF6 trimer bound to CBM complex [plasma membrane]
TRAF6, which plays central role in innate immune responses, is implicated as proximal downstream effector of MALT1. TRAF6 is a member of the TRAF proteins. It contains an N-term RING domain, followed by several Zn finger domains and C-term MATH domain. The MALT1 oligomers bind to TRAF6, induce TRAF6 oligomerization and thereby activate the ubiquitin ligase activity of TRAF6 to polyubiquitinate itself and NEMO.
Where:
  TRAF6 trimer bound to CBM complex = complex of MALT1 trimer bound to Bcl10 and CARMA1 trimer, 3 TRAF6
References, PMID: 15125833
Next: step 16

Step 16. Auto-ubiquitination of TRAF6
Inputs: 3 K63polyUb [cytosol] + TRAF6 trimer bound to CBM complex [plasma membrane] + 3 UBE2N:UBE2V1 [cytosol]
Outputs: Ub-TRAF6 trimer bound to CBM complex [plasma membrane] + 3 UBE2N:UBE2V1 [cytosol]
Enzyme or catalyst: TRAF6 trimer bound to CBM complex [plasma membrane], ubiquitin-protein transferase activity (active unit: TRAF6) (EC 6.3.2.19)
TRAF6 possesses ubiquitin ligase activity and undergoes K-63-linked auto-ubiquitination after its oligomerization. In the first step, ubiquitin is activated by an E1 ubiquitin activating enzyme. The activated ubiquitin is transferred to a E2 conjugating enzyme (a heterodimer of proteins Ubc13 and Uev1A) forming the E2-Ub thioester. Finally, in the presence of ubiquitin-protein ligase E3 (TRAF6, a RING-domain E3), ubiquitin is attached to the target protein (TRAF6 on residue Lysine 124) through an isopeptide bond between the C-terminus of ubiquitin and the epsilon-amino group of a lysine residue in the target protein. In contrast to K-48-linked ubiquitination that leads to the proteosomal degradation of the target protein, K-63-linked polyubiquitin chains act as a scaffold to assemble protein kinase complexes and mediate their activation through proteosome-independent mechanisms. This K63 polyubiquitinated TRAF6 activates the TAK1 kinase complex.
Where:
  UBE2N:UBE2V1 = complex of UBE2V1, UBE2N(1-152)
  Ub-TRAF6 trimer bound to CBM complex = complex of 3 K63polyUb-TRAF6, MALT1 trimer bound to Bcl10 and CARMA1 trimer
  K63polyUb-TRAF6: with ubiquitinylated lysine at 124
References, PMID: 17135271
Next: step 17

Step 17. Activation of TAK1-TAB2 complex
Inputs: TAB2/TAK1 complex [cytosol] + Ub-TRAF6 trimer bound to CBM complex [plasma membrane] + 2 ATP [cytosol]
Outputs: 2 ADP [cytosol] + TAK1/TAB2 complex bound to TRAF6/CBM complex [plasma membrane]
Enzyme or catalyst: TAB2/TAK1 complex [cytosol], protein serine/threonine kinase activity (active unit: p-MAP3K7) (EC 2.7.11.-)
Ubiquitinated TRAF6 recruits TAB2 and activates the TAB2-associated TAK1 kianse by promoting the autophosphorylation of TAK1. TAB2 contains an N-term pseudophosphatase domain, which is indispensable for TAK1 activation, and a C-term domain that binds to and activates TAK1. The activation of TAK1/TAB2 complex requires a ubiquitination reaction catalysed by E1, Ubc13/Uev1A (E2) and TRAF6 (E3). TAK1 undergoes autophosphorylation on residues T184 and T187 and gets activated. Activated TAK1 then phosphorylates and activates IKK beta.
Where:
  TAB2/TAK1 complex = complex of TAB2, p-MAP3K7
  p-MAP3K7: with phosphorylated residue
  TAK1/TAB2 complex bound to TRAF6/CBM complex = complex of phosphorylated TAK1 bound to TAB2, Ub-TRAF6 trimer bound to CBM complex
  phosphorylated TAK1 bound to TAB2 = complex of TAB2, p-T184,T187-MAP3K7
  p-T184,T187-MAP3K7: with O-phospho-L-threonine at 184, O-phospho-L-threonine at 187
References, PMID: 17496917, 16056267, 15125833
Next: step 18

Step 18. Activation of IKK complex
Inputs: CHUK:IKBKB:IKBKG + 2 ATP
Outputs: p-S177,S181-IKKB:IKKA:NEMO + 2 ADP
Takes place in: cytosol
Enzyme or catalyst: TAK1/TAB2 complex bound to TRAF6/CBM complex [plasma membrane], protein serine/threonine kinase activity (active unit: p-T184,T187-MAP3K7) (EC 2.7.11.-)
The IkB kinase (IKK) complex serves as the master regulator for the activation of NF-kB by various stimuli. It contains two catalytic subunits, IKK alpha and IKK beta, and a regulatory subunit, IKKgamma/NEMO. The activation of IKK complex is dependent on the phosphorylation of IKK alpha/beta at its activation loop and the K63-linked ubiquitination of NEMO. This basic trimolecular complex is referred to as the IKK complex.
IKK subunits have a N-term kinase domain a leucine zipper (LZ) motifs, a helix-loop-helix (HLH) and a C-ter NEMO binding domain (NBD). IKK catalytic subunits are dimerized through their LZ motifs. IKK beta is the major IKK catalytic subunit for NF-kB activation. Activated TAK1 phosphorylate IKK beta on serine residues (S177 and S181) in the activation loop and thus activate the IKK kinase activity, leading to the IkB alpha phosphorylation and NF-kB activation.
Where:
  CHUK:IKBKB:IKBKG = complex of CHUK, IKBKG, IKBKB
  p-S177,S181-IKKB:IKKA:NEMO = complex of CHUK, p-S177,S181-IKBKB, IKBKG
  p-S177,S181-IKBKB: with O-phospho-L-serine at 177, O-phospho-L-serine at 181
References, PMID: 17047224
Next: step 19

Step 19. Ubiquitination of NEMO by TRAF6
Inputs: p-S177,S181-IKKB:IKKA:NEMO + K63polyUb + UBE2N:UBE2V1
Outputs: p-S177,S181-IKKB:IKKA:pUb-NEMO + UBE2N:UBE2V1
Takes place in: cytosol
Enzyme or catalyst: Ub-TRAF6 trimer bound to CBM complex [plasma membrane], ubiquitin-protein transferase activity (active unit: K63polyUb-TRAF6) (EC 6.3.2.19)
During the phosphorylation of the IKK beta, the regulatory subunit NEMO undergoes K-63-linked polyubiquitination. Ubiquitinated TRAF6 trimer, acts as a E3 ligase and induces this ubiquitination. The ubiquitin target sites in NEMO are not yet clearly identified. Studies of different NF-kB signaling pathways revealed several potential ubiquitination sites on NEMO (e.g., K285, K277, K309 and K399) (Fuminori et al. 2009).
Where:
  p-S177,S181-IKKB:IKKA:pUb-NEMO = complex of CHUK, p-S177,S181-IKBKB, K63polyUb-IKBKG
  K63polyUb-IKBKG: with ubiquitinylated lysine at 321, ubiquitinylated lysine at 325, ubiquitinylated lysine at 326, ubiquitinylated lysine
References, PMID: 19136968, 17728323, 17047224
Follows, from another pathway: Phosphorylation of IKK-beta by TAK1; K63polyUb-p-3T,1S-TAK1 phosphorylates IKK-beta
Next: step 20

Step 20. p-S177,S181-IKKB:IKKA:pUb-NEMO phosphorylates IkB-alpha:NF-kB
Inputs: IkB(alpha):NF-kB complex + 2 ATP
Outputs: 2 ADP + p-S32,36-IkB-alpha:NF-kB complex
Takes place in: cytosol
Enzyme or catalyst: p-S177,S181-IKKB:IKKA:pUb-NEMO, protein serine/threonine kinase activity (active unit: p-S177,S181-IKBKB) (EC 2.7.11.-)
NF-kB is sequestered in the cytosol of unstimulated cells through the interactions with a class of inhibitor proteins, called IkBs, which mask the nuclear localization signal (NLS) of NF-kB and prevent its nuclear translocation. A key event in NF-kB activation involves phosphorylation of IkB (at sites equivalent to Ser32 and Ser36 of IkB-alpha or Ser19 and Ser22 of IkB-beta) by IKK. The phosphorylated IkB-alpha is recognized by the E3 ligase complex and targeted for ubiquitin-mediated proteasomal degradation, releasing the NF-kB dimer p50/p65 into the nucleus to turn on target genes. (Karin & Ben-Neriah 2000)
Where:
  IkB(alpha):NF-kB complex = complex of NFKBIA, NF-kB complex
  NF-kB complex = complex of NFkB1 p50, RELA
  p-S32,36-IkB-alpha:NF-kB complex = complex of NF-kB complex, p-S32,S36-NFKBIA
  p-S32,S36-NFKBIA: with O-phospho-L-serine at 32, O-phospho-L-serine at 36
References, PMID: 15145317, 8601309, 9252186, 15371334, 10837071, 17363905
Next: step 21
Leads on, in another pathway, to: NF-kB migrates to the nucleus and turns on transcription

Step 21. beta-TRCP ubiquitinates IkB-alpha in p-S32,33-IkB-alpha:NF-kB complex
Inputs: SCF-beta-TRCP + p-S32,36-IkB-alpha:NF-kB complex + UBE2D2,UBE2D1,(CDC34) + 4 K48-Ub
Outputs: SCF-beta-TRCP + K48PolyUb-K21,22-p-S32,36-IkBA:NF-kB complex + UBE2D2,UBE2D1,(CDC34)
Takes place in: cytosol
Enzyme or catalyst: SCF-beta-TRCP, ubiquitin-protein transferase activity (EC 6.3.2.19)
Two major signaling steps are required for the removal of IkappaB (IkB) alpha an inhibitor of NF-kB: activation of the IkB kinase (IKK) and degradation of the phosphorylated IkB alpha. IKK activation and IkB degradation involve different ubiquitination modes; the former is mediated by K63-ubiquitination and the later by K48-ubiquitination. Mutational analysis of IkB alpha has indicated that K21 and K22 are the primary sites for addition of multiubiquitination chains while K38 and K47 are the secondary sites. In a transesterification reaction the ubiquitin is transferred from the ubiquitin-activating enzyme (E1) to an E2 ubiquitin-conjugating enzyme, which may, in turn, transfer the ubiquitin to an E3 ubiquitin protein ligase. UBE2D2 (UBC4) or UBE2D1 (UBCH5) or CDC34 (UBC3) acts as the E2 and SCF (SKP1-CUL1-F-box)-beta-TRCP complex acts as the E3 ubiquitin ligase (Strack et al. 2000, Wu et al. 2010). beta-TRCP (beta-transducin repeats-containing protein) is the substrate recognition subunit for the SCF-beta-TRCP E3 ubiquitin ligase. beta-TRCP binds specifically to phosphorylated IkB alpha and recruits it to the SCF complex, allowing the associated E2, such as UBC4 and or UBCH5 to ubiquitinate Ikappa B alpha (Baldi et al. 1996, Rodriguez et al. 1996, Scherer et al. 1995, Alkalay et al. 1995).
Where:
  SCF-beta-TRCP = complex of beta-TrCP, Skp1, Cul1
  beta-TrCP = any of BTRC, FBXW11
  UBE2D2,UBE2D1,(CDC34) = any of UBE2D2, UBE2D1, CDC34
  K48-Ub = any of Ub-48-RPS27A, Ub-48-UBA52, Ub-48-UBB, Ub-124-UBB(77-152), Ub-200-UBB(153-228), Ub-48-UBC, Ub-124-UBC(77-152), Ub-200-UBC(153-228), Ub-276-UBC(229-304), Ub-352-UBC(305-380), Ub-428-UBC(381-456), Ub-504-UBC(457-532), Ub-580-UBC(533-608), Ub-656-UBC(609-684)
  Ub-48-RPS27A: with ubiquitinylated lysine at 48
  Ub-48-UBA52: with ubiquitinylated lysine at 48
  Ub-48-UBB: with ubiquitinylated lysine at 48
  Ub-124-UBB(77-152): with ubiquitinylated lysine at 124
  Ub-200-UBB(153-228): with ubiquitinylated lysine at 200
  Ub-48-UBC: with ubiquitinylated lysine at 48
  Ub-124-UBC(77-152): with ubiquitinylated lysine at 124
  Ub-200-UBC(153-228): with ubiquitinylated lysine at 200
  Ub-276-UBC(229-304): with ubiquitinylated lysine at 276
  Ub-352-UBC(305-380): with ubiquitinylated lysine at 352
  Ub-428-UBC(381-456): with ubiquitinylated lysine at 428
  Ub-504-UBC(457-532): with ubiquitinylated lysine at 504
  Ub-580-UBC(533-608): with ubiquitinylated lysine at 580
  Ub-656-UBC(609-684): with ubiquitinylated lysine at 656
  K48PolyUb-K21,22-p-S32,36-IkBA:NF-kB complex = complex of Ub-K21,22-p-S32,S36-NFKBIA, NF-kB complex
  Ub-K21,22-p-S32,S36-NFKBIA: with O-phospho-L-serine at 32, O-phospho-L-serine at 36, ubiquitinylated lysine at 21, ubiquitinylated lysine at 22
References, PMID: 10918611, 9990853, 8550590, 14514672, 20347421, 8649784, 7479848, 7479976
Next: step 22

Step 22. 26S proteasome processes K48PolyUb-K21,22-p-S32,36-IkBA:NF-kB complex to form NF-kB complex
Inputs: K48PolyUb-K21,22-p-S32,36-IkBA:NF-kB complex
Outputs: NF-kB complex
Takes place in: cytosol
Enzyme or catalyst: 26S proteasome, endopeptidase activity
Following ubiquitination NF-kappa-B inhibitor alpha (NFKBIA or IκBα) is rapidly degraded by 26S-proteasome, allowing NF-kB to translocate into the nucleus where it activates gene transcription (Spencer et al. 1999).
Severe acute respiratory syndrome coronavirus (SARS-CoV) 1a-encoded papain-like protease (PLPro or nsp3) was found to cleave Lys48-linked polyUb chains of NFKBIA (IκBα) (Békés M et al. 2016;Ratia K et al. 2014) suggesting an inhibitory effect of SARS-CoV-1 nsp3 on 26S proteasome-dependent degradation of NFKBIA.
Where:
  26S proteasome = complex of 20S CP, 19S regulatory particle
  20S CP = complex of 2 20S CP inner ring, 2 20S CP outer ring
  20S CP inner ring = complex of PSMB3, PSMB7, PSMB5, PSMB6, PSMB4, PSMB2, PSMB1
  20S CP outer ring = complex of PSMA6, PSMA3, PSMA7, PSMA1, PSMA5, PSMA2, PSMA4
  19S regulatory particle = complex of 19S RP lid, 19S RP base
  19S RP lid = complex of PSMD8, LP2
  LP2 = complex of 19S RP Lid Module 1, 19S RP LP3
  19S RP Lid Module 1 = complex of PSMD11, RPN8:RPN5:RPN9:RPN11
  RPN8:RPN5:RPN9:RPN11 = complex of PSMD14, PSMD7, PSMD12, PSMD13
  19S RP LP3 = complex of PSMD6, PSMD3, SEM1
  19S RP base = complex of ADRM1, PSMD1, RPT5:RPT4, PSMC2:PSMC1:PSMD2, RPT3:RPT6
  RPT5:RPT4 = complex of PSMC6, PSMC3
  PSMC2:PSMC1:PSMD2 = complex of RPT1:RPT2, PSMD2
  RPT1:RPT2 = complex of PSMC1, PSMC2
  RPT3:RPT6 = complex of PSMC5, PSMC4
References, PMID: 9990853, 9362451, 24854014, 27203180
Follows, from another pathway: SCF-beta-TRCP ubiquitinates p-7S-p100:RELB in active NIK:p-176,S180-IKKA dimer:p-7S-p100:SCF-beta-TRCP
Next: step 23

Step 23. Released NF-kB complex is transported to the nucleus
Inputs: NF-kB complex [cytosol]
Outputs: NF-kB complex [nucleoplasm]
The released NF-kB transcription factor (p50/p65) with unmasked nuclear localization signal (NLS) moves in to the nucleus. Once in the nucleus, NF-kB binds DNA and regulate the expression of genes encoding cytokines, cytokine receptors, and apoptotic regulators.
References, PMID: 17072321
Leads on, in another pathway, to: NFKB_complex binding to CD274 gene

Step 24. PTEN dephosphorylates PIP3
Inputs: PIP3 [plasma membrane] + H2O [cytosol]
Outputs: PIP2 [plasma membrane] + Pi [cytosol]
Enzyme or catalyst: PTEN [cytosol], phosphatidylinositol-3,4,5-trisphosphate 3-phosphatase activity (EC 3.1.3.67)
At the plasma membrane, phosphatidylinositol-3,4,5-trisphosphate 3-phosphatase and dual-specificity protein phosphatase aka phosphatase and tensin homolog (PTEN) dephosphorylates phosphatidylinositol 3,4,5-trisphosphate (PI(3,4,5)P3) to phosphatidylinositol 4,5-bisphosphate (PI(4,5)P2) (Maehama & Dixon 1998, Myers et al. 1998, Das et al. 2003). The PI3K network is negatively regulated by phospholipid phosphatases that dephosphorylate PIP3, thus hampering AKT activation (Myers et al. 1998). The tumour suppressor PTEN is the primary phospholipid phosphatase.
Early studies indicated that magnesium ion, Mg2+, was needed for the catalytic activity of PTEN isolated from bovine thymus (Kabuyama et al. 1996). Subsequent studies have shown that PTEN was catalytically active in buffers free of magnesium and magnesium was not detected as part of the PTEN crystal (Lee et al. 1999).
References, PMID: 10555148, 9811831, 9593664, 12808147, 8681945
Follows, from another pathway: PI(4,5)P2 is phosphorylated to PI(3,4,5)P3 by PIK3C[1] at the plasma membrane; PI(3,4)P2 is phosphorylated to PI(3,4,5)P3 by PIP5K1A-C at the plasma membrane; PI3K produces PIP3 and other phosphatidyl inositides; PI3K phosphorylates PIP2 to PIP3; PTEN mRNA translation is negatively regulated by microRNAs; PTEN mRNA translation negatively regulated by microRNAs
Leads on, in another pathway, to: PI(4,5)P2 is dephosphorylated to PI4P by SYNJ/INPP5[1] at the plasma membrane; PI(4,5)P2 is hydrolysed to I(1,4,5)P3 and DAG by cytosolic PLC[2] at the plasma membrane; PI(4,5)P2, PI(3,4)P2 and PI(3,4,5)P3 are dephosphorylated to PI5P, PI3P and PI(3,4)P by INPP5F at the endosome membrane; PI(4,5)P2 is phosphorylated to PI(3,4,5)P3 by PIK3C[1] at the plasma membrane; PI(4,5)P2 is hydrolysed to I(1,4,5)P3 and DAG by tethered PLC[1] at the plasma membrane

Participating genes (91): ADRM1, BCL10, BTRC, CARD11, CD247, CD3D, CD3E, CD3G, CD4, CDC34, CHUK, CUL1, FBXW11, HLA-DPA1, HLA-DPB1, HLA-DQA1, HLA-DQA2, HLA-DQB1, HLA-DQB2, HLA-DRA, HLA-DRB1, HLA-DRB3, HLA-DRB4, HLA-DRB5, IKBKB, IKBKG, INPP5D, LCK, MALT1, MAP3K7, NFKB1, NFKBIA, PDPK1, PIK3CA, PIK3CB, PIK3R1, PIK3R2, PRKCQ, PSMA1, PSMA2, PSMA3, PSMA4, PSMA5, PSMA6, PSMA7, PSMB1, PSMB2, PSMB3, PSMB4, PSMB5, PSMB6, PSMB7, PSMC1, PSMC2, PSMC3, PSMC4, PSMC5, PSMC6, PSMD1, PSMD11, PSMD12, PSMD13, PSMD14, PSMD2, PSMD3, PSMD6, PSMD7, PSMD8, PTEN, RELA, RIPK2, RPS27A, SEM1, SKP1, TAB2, TRAC, TRAF6, TRAT1, TRAV19, TRAV29DV5, TRAV8-4, TRBC1, TRBV12-3, TRBV7-9, UBA52, UBB, UBC, UBE2D1, UBE2D2, UBE2N, UBE2V1

Name of the pathway: Downstream TCR signaling
Reactome R-HSA-202424

Parent pathway: TCR signaling

Changes in gene expression are required for the T cell to gain full proliferative competence and to produce effector cytokines. Three transcription factors in particular have been found to play a key role in TCR-stimulated changes in gene expression, namely NFkappaB, NFAT and AP-1.
A key step in NFkappaB activation is the stimulation and translocation of PRKCQ. The critical element that effects PRKCQ activation is PI3K. PI3K translocates to the plasma membrane by interacting with phospho-tyrosines on CD28 via its two SH2 domains located in p85 subunit (step 24). The p110 subunit of PI3K phosphorylates the inositol ring of PIP2 to generate PIP3 (steps 25). The reverse dephosphorylation process from PIP3 to PIP2 is catalysed by PTEN (step 27).
PIP3 may also be dephosphorylated by the phosphatase SHIP to generate PI-3,4-P2 (step 26). PIP3 and PI-3,4-P2 acts as binding sites to the PH domain of PDK1 (step 28) and AKT (step 29). PKB is activated in response to PI3K stimulation by PDK1 (step 30). PDK1 has an essential role in regulating the activation of PRKCQ and recruitment of CBM complex to the immune synapse. PRKCQ is a member of novel class (DAG dependent, Ca++ independent) of PKC and the only member known to translocate to this synapse. Prior to TCR stimulation PRKCQ exists in an inactive closed conformation. TCR signals stimulate PRKCQ (step 31) and release DAG molecules. Subsequently, DAG binds to PRKCQ via the C1 domain and undergoes phosphorylation on tyrosine 90 by LCK to attain an open conformation (step 32). PRKCQ is further phosphorylated by PDK1 on threonine 538 (step 33). This step is critical for PKC activity.
CARMA1 translocates to the plasma membrane following the interaction of its SH3 domain with the 'PxxP' motif on PDK1 (step 34). CARMA1 is phosphorylated by PKC-theta on residue S552 (step 35), leading to the oligomerization of CARMA1. This complex acts as a scaffold, recruiting BCL10 to the synapse by interacting with their CARD domains (step 36).
BCL10 undergoes phosphorylation mediated by the enzyme RIP2 (step 37). Activated BCL10 then mediates the ubiquitination of IKBKG by recruiting MALT1 and TRAF6. MALT1 binds to BCL10 with its Ig-like domains and undergoes oligomerization (step 38). TRAF6 binds to the oligomerized MALT1 and also undergoes oligomerization (step 39).
Oligomerized TRAF6 acts as a ubiquitin-protein ligase, catalyzing auto-K63-linked polyubiquitination (step 40). This K-63 ubiquitinated TRAF6 activates MAP3K7 kinase bound to TAB2 (step 41) and also ubiquitinates IKBKG in the IKK complex (step 44). MAP3K7 undergoes autophosphorylation on residues T184 and T187 and gets activated (step 42). Activated MAP3K7 kinase phosphorylates IKBKB on residues S177 and S181 in the activation loop and activates the IKK kinase activity (step 43). IKBKB phosphorylates the NFKBIA bound to the NFkappaB heterodimer, on residues S19 and S23 (step 45) and directs NFKBIA to 26S proteasome degradation (step 47).
The NFkappaB heterodimer with a free NTS sequence finally migrates to the nucleus to regulate gene transcription (step 46).
References, PMID: 15084594